MNXR106969: reaction in the MetaNetX namespace

Reaction: carbamoyl phosphate (MNXM138) = Cyclic amidine (MNXM167489)
Not balanced or not checked.
Compounds:
- carbamoyl phosphate (MNXM138; chebi:58228), CH2NO5P, charge -2, SMILES [H]N([H])C(=O)OP(=O)([O-])[O-]
- Cyclic amidine (MNXM167489; keggC:C06059)

The same reaction in each source database:
- KEGG R01400: Carbamoyl phosphate <=> Cyclic amidine
